Pathway figure: Two-branch model: regulation of subcellular compartmentalization, aflatoxin gene expression, and carbon flow
Paper: A key role for vesicles in fungal secondary metabolism. Anindya Chanda, et al. Proc Natl Acad Sci U S A. 2009 Nov 17;106(46):19533-19538. PMC2773199, F4
Text mining of the figure suggests these Homo sapiens genes: FAS, NMUR1, TNFSF14

Caption: Two-branch model: regulation of subcellular compartmentalization, aflatoxin gene expression, and carbon flow. Compartmentalization (branch 1): the model proposes that Nor-1 (early), Ver-1 (middle), and OmtA (late) are synthesized on free ribosomes in the cytoplasm, packaged into transport vesicles (–), and transported to vacuoles via the cytoplasm-to-vacuole targeting (Cvt) pathway (, ). In contrast Vbs localizes in the cytoplasm and in structures thought to be Golgi (), suggesting it is transported to vacuoles via the classical secretory pathway; VBS is glycolsylated in support of this notion. Gene regulation (branch 2): sensing of glucose concentration or glucose metabolism initiates a FadA/cAMP/PKA signaling pathway (); details of mechanism for sensing or metabolism of sucrose are not known. Carbon flow highlighted in red. Mitochondria and peroxisomes supply acetyl-CoA () to polyketide synthesis. The occurrence of early steps in aflatoxin synthesis (acetyl-CoA→norsolorinic acid) in peroxisomes was proposed by others (). In the current study, we show the function of late pathway enzymes in aflatoxigenic vesicles (aflatoxisomes) that also participate in aflatoxin export. Our data also suggest the presence and activity of early and middle pathway enzymes in aflatoxisomes. Coordination of 2 branches (current study). At least 2 separate signals (carbon source and light) trigger VeA activity that coordinates regulation of the 2 branches involved in aflatoxin synthesis/export (denoted by thick black arrows). One branch up-regulates gene transcription via activation of general and specific transcription factors (reviewed in ref. ). The second branch down-regulates class C Vps tethering complex (Tc) activity (current study), resulting in accumulation of transport vesicles. When both branches are operational, aflatoxin enzymes accumulate in aflatoxisomes where they carry out aflatoxin synthesis and export the toxin to the cell exterior. Hypothesized pathways denoted by dashed lines; known pathways denoted by solid lines. PM, plasma membrane.
